Pathway figure: Pathway interactions involving p66Shc: This diagram represents key signalling pathways, including the PI3K/Akt pathway, MAPK/ERK pathway and NF‐KB pathway, which are influenced by p66Shc and their interplay with apoptotic mechanisms
Paper: The Role of p66Shc in Cancer: Molecular Mechanisms and Therapeutic Implications. Davood Zaeifi, et al. J Cell Mol Med. 2025 Jul;29(14). PMC12279043, F2
Text mining of the figure suggests these Homo sapiens genes: EGFR, BAD, CDH1, XIAP

Caption: Pathway interactions involving p66Shc: This diagram represents key signalling pathways, including the PI3K/Akt pathway, MAPK/ERK pathway and NF‐κB pathway, which are influenced by p66Shc and their interplay with apoptotic mechanisms. Upon activation by RTKs and TGF‐β, p66Shc facilitates critical phosphorylation events that drive cellular processes, including mRNA translation, lipid synthesis, cell proliferation and EMT. Additionally, it reveals how p66Shc plays as a hub connecting these pathways, promoting tumoral migration and metastasis while modulating apoptotic signals through interactions with BCL‐2 family proteins and Caspases. Additionally, the crosstalk between these pathways highlights the complexity of tumour biology. Created with BioRender.com [3, 4, 10]
